Organism: Bos taurus
Type: enzyme
General function: Involved in ATP binding

## Associated metabolites
NAD

Protein: P2X purinoceptor (UniProt O18952, BMDBP02256)